Organism: Saccharomyces cerevisiae S288C

Components:
1. PEX2 (Peroxisomal biogenesis factor 2, UniProt P32800)
2. PEX12 (Peroxisome assembly protein 12, UniProt Q04370)
3. PEX10 (Peroxisome biogenesis factor 10, UniProt Q05568)

EC: 2.3.2.27
Evidence: physical interaction evidence used in manual assertion (ECO:0000353); intact:EBI-6112864
References: PMID 35768507, PMID 20079383, PMID 22471590

Complex: PEX2-PEX10-PEX12 ubiquitin ligase complex
Complex Portal accession: CPX-1903
Also called: RING ubiquitin ligase Pex2/Pex10/Pex12 complex

E3 ubiquitin-ligase complex which forms a retrotranslocation channel required for the export of the PEX5 peroxisomal import -receptor from peroxisomes to the cytosol, promoting PEX5 (P35056) recycling. When receptor recycling is compromised, the receptor is polyubiquitylated by the complex, extracted from the ligase channel by another ATPase, and degraded by the proteasome.

Properties: Forms a triangular channel with a central pore from the five transmembrane segments of each protein and a cytosolic tower with their ring finger domains. The approximately 10A diameter of the pore may explain why the peroxisomal membrane is permeable to molecules smaller than approximately 800 Da

Gene Ontology: ubiquitin ligase complex (GO:0000151); ubiquitin-protein transferase activity (GO:0004842); protein ubiquitination (GO:0016567); protein import into peroxisome matrix (GO:0016558)